Hnrnpa1: innate immunity interactions
Curated in InnateDB. Organism: Mus musculus.

- Eed physically associates with Hnrnpa1 (physical association). coimmunoprecipitation, stem cell, embryo, PMID 24457600